Curated chemical-gene interactions, Comparative Toxicogenomics Database
Organism: Aves

Interactions in context:
- 2,4,6-triiodophenol inhibits the reaction [the compound binds to and results in increased activity of THRA protein] (PMID 17532181)
- Pentachlorophenol inhibits the reaction [the compound binds to and results in increased activity of THRA protein] (PMID 17532181)
- tetrabromobisphenol A inhibits the reaction [the compound binds to and results in increased activity of THRA protein] (PMID 17532181)
- tetrachlorodian inhibits the reaction [the compound binds to and results in increased activity of THRA protein] (PMID 17532181)
- the compound binds to and results in increased activity of THRA protein (PMID 17532181)

Compound: Triiodothyronine (MeSH D014284)
